Relations of Homo sapiens NABP2 in Comparative Toxicogenomics Database, through Pathway Commons

NABP2 is affected by 14-Deoxy-11,12-didehydroandrographolide [PMID 22101062]; aristolochic acid A [PMID 33212167]; bisphenol A [PMID 36232920]; cadmium atom [PMID 35301059]; cobalt dichloride [PMID 19320972, 19376846]; cyclosporin A [PMID 20106945, 25562108]; etoposide [PMID 26170237]; lead(0) [PMID 28903495]; methyl methanesulfonate [PMID 23649840]; nicotinamide [PMID 26170237]; sodium arsenite [PMID 34032870]; trichostatin A [PMID 26170237]; valproic acid [PMID 17292431, 25979313].